mttp (ZFIN:ZDB-GENE-040419-2)
GO-CAM causal activity model. Organism: Danio rerio.

Annotated activities:
- mttp has lipid carrier activity [sequence similarity: PMID 15614773]
- mttp acts causally upstream of or within long-chain fatty acid transport [mutant phenotype: PMID 17176039]
- mttp acts causally upstream of or within lipid transport [sequence similarity: PMID 15614773]
- mttp acts causally upstream of or within medium-chain fatty acid transport [mutant phenotype: PMID 17176039]
- mttp acts causally upstream of or within lipoprotein biosynthetic process [mutant phenotype: PMID 24812437]
- mttp acts causally upstream of or within lipid metabolic process [mutant phenotype: PMID 17176039]
- mttp acts causally upstream of or within sprouting angiogenesis [mutant phenotype: PMID 23728425]
- mttp acts causally upstream of or within digestion [expression pattern: PMID 15614773]